Organism: Mus musculus
Assembly: Homotrimer

Components:
- Smad1 (SMAD family member 1, UniProt P70340), 3 copies

Evidence: physical interaction evidence used in manual assertion (ECO:0000353); wwpdb:3KMP
References: PMID 16322555

Complex: Smad1 homotrimer
Complex Portal accession: CPX-145

In the absence of Smad4, R-Smad phosphorylation results in homotrimerization, however, this complex does not appear to import into the nucleus and is assumed to be transcriptionally inactive.

Properties: The R-Smad homotrimer is stabilized by the interaction between phosphoserine residues of the C-terminal tail and positively charged residues in an adjacent subunit, as well as through extensive hydrogen bonds and van der Waals contacts at the conserved trimer interface.

Gene Ontology: homomeric SMAD protein complex (GO:0071142)